JNJ28307474
Homo sapiens, Comparative Toxicogenomics Database, MeSH C000594390

Effects on cell and tissue processes:
- JNJ28307474 inhibits the reaction [N-Formylmethionine Leucyl-Phenylalanine results in increased leukocyte degranulation], in Granulocytes (PMID 24799603)
